PaaR regulon
Kocuria rhizophila DC2201, RegPrecise 3

Biological process: Phenylacetic acid degradation
Effector: Phenylacetyl-CoA
Regulator family: TetR
Regulator locus tag: KRH_02180
Regulog: PaaR - Actinobacteria
Regulator type: Transcription factor
Regulation mode: repressor
Size: 15 genes in 5 operons
Method: comparative genomics reconstruction; positions are relative to the first gene's start codon

Regulated operons:
- paaZ. Site: ACTGACCGATCGTTCGGCTAAC at -48 (score 4.8). Genes: paaZ (KRH_02200): Aldehyde dehydrogenase (EC 1.2.1.3), PaaZ.
- paaT-paaJ-paaF-paaH. Site: ACGTCAAGACCAATCGGTCGGT at -85 (score 4.8). Genes: paaT (KRH_02310): Predicted phylacetic acid transporter PaaT; paaJ (KRH_02300): Beta-ketoadipyl CoA thiolase (EC 2.3.1.-); paaF (KRH_02290): Enoyl-CoA hydratase (EC 4.2.1.17); paaH (KRH_02280): 3-hydroxybutyryl-CoA dehydrogenase (EC 1.1.1.157).
- paaY. Site: GTTAGCCGAACGATCGGTCAGT at -268 (score 5.5). Genes: paaY (KRH_02210): thioesterase superfamily protein.
- paaA-paaB-paaC-paaD-paaE-paaG. Sites: ATTTTCAGAACGATCGGTCAGT at -210 (score 5.6); TCTGAACGAGCGGTCAGTTATT at -67 (score 5). Genes: paaA (KRH_02150): Phenylacetate-CoA oxygenase, PaaA subunit; paaB (KRH_02140): Phenylacetate-CoA oxygenase, PaaB subunit; paaC (KRH_02130): Phenylacetate-CoA oxygenase, PaaC subunit; paaD (KRH_02120): Phenylacetate-CoA oxygenase, PaaD subunit; paaE (KRH_02110): Probable phenylacetic acid degradation NADH oxidoreductase paaE (EC 1.-.-.-); paaG (KRH_02100): Enoyl-CoA hydratase (EC 4.2.1.17).
- paaI-paaK-paaR. Sites: AATAACTGACCGCTCGTTCAGA at -181 (score 4.8); ACTGACCGATCGTTCTGAAAAT at -38 (score 4.7). Genes: paaI (KRH_02160): Phenylacetic acid degradation protein PaaI, thioesterase; paaK (KRH_02170): Phenylacetate-coenzyme A ligase (EC 6.2.1.30); paaR (KRH_02180): Transcriptional regulator of phenylacetic acid degradation, TetR family.
